Verapamil
Ovis aries, Comparative Toxicogenomics Database, MeSH D014700

Interactions in context:
- Verapamil inhibits the reaction [ABCB1 results in decreased uptake of Digoxin] (PMID 20557448)
